Reconstructing a hydrogen-driven microbial metabolic network in Opalinus Clay rock
Reconstructing a hydrogen-driven microbial metabolic network in Opalinus Clay rock. Alexandre Bagnoud, et al. Nat Commun. 2016;7:12770. PMC5067608, F6

Proteomic evidence are indicated with green boxes, and the genomic evidence with white boxes. This microorganism reduces SO42− to HS− using electrons from H2 (grey compartment), thus producing a proton gradient across the cytoplasmic membrane. The intracellular proton translocation is coupled to ATP generation. ATP and electrons (the latter being transferred via reduced ferredoxin and NADH/NADPH) can be used to reduce CO2 to acetyl-CoA via the reductive acetyl-CoA pathway (orange compartment). Biomass biosynthesis takes place through the tricarboxylic acid cycle (green compartment), and gluconeogenesis (blue compartment). Fatty acids and amino acids biosynthesis is not described in detail, but the proteins involved are listed in purple and red boxes, respectively. Finally, this bacterium can also use acetate and propionate as a source of carbon (yellow compartment). All proteins of this figure are listed in .
